Regulator: TARDBP
Type: protein
Organism: Homo sapiens
Identifier: Q13148
Protein name: TAR DNA-binding protein 43

Targets:
- TARDBP up-regulates the quantity of Protein_aggregates (phenotype) (indirect). PMID 22051914
- TARDBP up-regulates the quantity of DICER1 by post transcriptional regulation. PMID 32620127
- TARDBP up-regulates HNRNPA1 by post transcriptional regulation. PMID 33163270
- TARDBP represses the expression of GSK3B by post transcriptional regulation. PMC7642658